MetaCyc pathway: superpathway of menaquinol-10 biosynthesis

12 reactions in ModelSEED biochemistry, ordered through shared intermediates.

1. rxn10785 | (2E,6E)-farnesyl-diphosphate:isopentenyl-diphosphate farnesyltranstransferase (adding 7 isopentenyl units) | 7 Isopentenyldiphosphate + Farnesyldiphosphate => 7 PPi + all trans Decaprenyl diphosphate | EC 2.5.1.91
2. rxn39932 | (2E,6E)-farnesyl-diphosphate:isopentenyl-diphosphate farnesyltranstransferase (adding 7 isopentenyl units) | 7 Isopentenyldiphosphate + Farnesyldiphosphate => 7 PPi + all-trans-Decaprenyl diphosphate | EC 2.5.1.91
3. rxn21346 | RXN-9358.c | H+ + 1-4-Dihydroxy-2-naphthoate + all-trans-Decaprenyl diphosphate => CO2 + PPi + DMKH2-10 | EC 2.5.1.74
4. rxn25518 | RXN-9361.c | S-Adenosyl-L-methionine + DMKH2-10 <=> S-Adenosyl-homocysteine + H+ + MKH2-10 | EC 2.1.1.163
5. rxn45134 | unnamed reaction | (nothing) => Chorismate | EC 5.4.4.2
6. rxn01258 | chorismate hydroxymutase | Chorismate <=> Isochorismate | EC 5.4.4.2, 5.4.99.6; dG'0 0.2 +/- 0.1 kcal/mol (openTECR)
7. rxn11702 | 2-succinyl-5-enolpyruvyl-6-hydroxy-3-cyclohexene-1-carboxylate synthase | 2-Oxoglutarate + H+ + Isochorismate <=> CO2 + 2-Succinyl-5-enolpyruvyl-6-hydroxy-3-cyclohexene-1-carboxylate | EC 2.2.1.9
8. rxn11703 | 2-succinyl-6-hydroxy-2,4-cyclohexadiene-1-carboxylate synthase | 2-Succinyl-5-enolpyruvyl-6-hydroxy-3-cyclohexene-1-carboxylate => Pyruvate + SHCHC | EC 4.2.99.20
9. rxn02832 | (1R,6R)-6-hydroxy-2-succinylcyclohexa-2,4-diene-1-carboxylate hydrolyase (2-succinylbenzoate-forming) | SHCHC => H2O + Succinylbenzoate | EC 4.2.1.113
10. rxn02831 | O-Succinylbenzoate:CoA ligase (AMP-forming) | ATP + CoA + Succinylbenzoate <=> PPi + AMP + Succinylbenzoyl-CoA | EC 6.2.1.26; dG'0 -3.2 +/- 1.6 kcal/mol (dGPredictor)
11. rxn05024 | 4-(2-carboxyphenyl)-4-oxobutanoyl-CoA dehydratase (cyclizing) | H+ + Succinylbenzoyl-CoA => H2O + 1,4-Dihydroxy-2-naphthoyl-CoA | EC 4.1.3.36
12. rxn05023 | 1,4-dihydroxy-2-naphthoyl-CoA hydrolase | H2O + 1,4-Dihydroxy-2-naphthoyl-CoA => CoA + H+ + 1-4-Dihydroxy-2-naphthoate | EC 3.1.2.28; dG'0 -6.9 +/- 0.4 kcal/mol (eQuilibrator)

Classes: Menaquinol Biosynthesis; Quinol and Quinone Biosynthesis; Cofactor, Prosthetic Group, Electron Carrier, and Vitamin Biosynthesis

Contains: 2-carboxy-1,4-naphthoquinol biosynthesis; all-trans-decaprenyl diphosphate biosynthesis; menaquinol-10 biosynthesis